Operon: ybgG to ybgF operon
Species: Bacillus subtilis 168
Database: SubtiWiki

Genes in order:
1. ybgG (BSU_02410): homocysteine methyltransferase
2. ybgF (BSU_02400): unknown
